Pathway: lipopolysaccharide biosynthesis
Organism: Escherichia coli O45:K1 (strain S88 / ExPEC)

Class: Bacterial outer membrane biogenesis

Member: Bifunctional polymyxin resistance protein ArnA, gene arnA (ECS88_2404), UniProt B7MG22, EC 2.1.2.13, 1.1.1.305
  UDP-alpha-D-glucuronate + NAD(+) = UDP-beta-L-threo-pentopyranos-4-ulose + CO2 + NADH [RHEA:24702]
  UDP-4-amino-4-deoxy-beta-L-arabinose + (6R)-10-formyltetrahydrofolate = UDP-4-deoxy-4-formamido-beta-L-arabinose + (6S)-5,6,7,8-tetrahydrofolate + H(+) [RHEA:24706]
  Function: Bifunctional enzyme that catalyzes the oxidative decarboxylation of UDP-glucuronic acid (UDP-GlcUA) to UDP-4-keto-arabinose (UDP-Ara4O) and the addition of a formyl group to UDP-4-amino-4-deoxy-L-arabinose (UDP-L-Ara4N) to form UDP-L-4-formamido-arabinose (UDP-L-Ara4FN). The modified arabinose is attached to lipid A and is required for resistance to polymyxin and cationic antimicrobial peptides.
  Evidence for the pathway: by sequence model
Member: UDP-4-amino-4-deoxy-L-arabinose--oxoglutarate aminotransferase, gene arnB (ECS88_2402), UniProt B7MG20, EC 2.6.1.87
  UDP-4-amino-4-deoxy-beta-L-arabinose + 2-oxoglutarate = UDP-beta-L-threo-pentopyranos-4-ulose + L-glutamate [RHEA:24710]
  Cofactors: pyridoxal 5'-phosphate
  Evidence for the pathway: by sequence model
Member: Undecaprenyl-phosphate 4-deoxy-4-formamido-L-arabinose transferase, gene arnC (ECS88_2403), UniProt B7MG21, EC 2.4.2.53
  UDP-4-deoxy-4-formamido-beta-L-arabinose + di-trans,octa-cis-undecaprenyl phosphate = 4-deoxy-4-formamido-alpha-L-arabinopyranosyl di-trans,octa-cis-undecaprenyl phosphate + UDP [RHEA:27722]
  Location: Cell inner membrane; Multi-pass membrane protein
  Evidence for the pathway: by sequence model
Member: Probable 4-deoxy-4-formamido-L-arabinose-phosphoundecaprenol deformylase ArnD, gene arnD (ECS88_2405), UniProt B7MG23, EC 3.5.1.n3
  4-deoxy-4-formamido-alpha-L-arabinopyranosyl di-trans,octa-cis-undecaprenyl phosphate + H2O = 4-amino-4-deoxy-alpha-L-arabinopyranosyl di-trans,octa-cis-undecaprenyl phosphate + formate [RHEA:27734]
  Function: Catalyzes the deformylation of 4-deoxy-4-formamido-L-arabinose-phosphoundecaprenol to 4-amino-4-deoxy-L-arabinose-phosphoundecaprenol. The modified arabinose is attached to lipid A and is required for resistance to polymyxin and cationic antimicrobial peptides.
  Evidence for the pathway: by sequence model
Member: Probable 4-amino-4-deoxy-L-arabinose-phosphoundecaprenol flippase subunit ArnE, gene arnE (ECS88_2408), UniProt B7MG25
  Location: Cell inner membrane; Multi-pass membrane protein
  Function: Translocates 4-amino-4-deoxy-L-arabinose-phosphoundecaprenol (alpha-L-Ara4N-phosphoundecaprenol) from the cytoplasmic to the periplasmic side of the inner membrane.
  Evidence for the pathway: by sequence model
Member: Probable 4-amino-4-deoxy-L-arabinose-phosphoundecaprenol flippase subunit ArnF, gene arnF (ECS88_2409), UniProt B7MG26
  Location: Cell inner membrane; Multi-pass membrane protein
  Function: Translocates 4-amino-4-deoxy-L-arabinose-phosphoundecaprenol (alpha-L-Ara4N-phosphoundecaprenol) from the cytoplasmic to the periplasmic side of the inner membrane.
  Evidence for the pathway: by sequence model
Member: 2-dehydro-3-deoxyphosphooctonate aldolase, gene kdsA (ECS88_1283), UniProt B7MKB7, EC 2.5.1.55
  D-arabinose 5-phosphate + phosphoenolpyruvate + H2O = 3-deoxy-alpha-D-manno-2-octulosonate-8-phosphate + phosphate [RHEA:14053]
  Location: Cytoplasm
  Evidence for the pathway: by sequence model
